Intestinal Polyps
Organism: Homo sapiens
Source: DisGeNet, disease

Members (5):
- APC, CCND1, JUN, PTGS1, PTGS2